FZR1: pathway-derived functional interactions
Reactome functional interaction network. Organism: Homo sapiens.

FZR1 acts on [catalysis, inhibition, same complex, shared input] CDK2.
FZR1 acts on [catalysis, same complex, shared input] RPS27A, UBA52, UBB, UBC.
FZR1 acts on [catalysis] CDC6, CDT1, GMNN.
FZR1 acts on and is inhibited (-) by [activation, inhibition, same complex, shared input] EHMT1, EHMT2.
FZR1 acts on and is inhibited (-) by [activation, inhibition] VENTX.
FZR1 is acted on by [activation] CDC14B.
FZR1 is acted on by [catalysis, same complex, shared input] PLK1.
FZR1 is acted on by [catalysis] ADRM1, CCNA2, CCNB1, CDK1, PSMA1, PSMA2, PSMA3, PSMA4, PSMA5, PSMA6, PSMA7, PSMB1, PSMB2, PSMB3, PSMB4, PSMB5, PSMB6, PSMB7, PSMC1, PSMC2, PSMC3, PSMC4, PSMC5, PSMC6, PSMD1, PSMD11, PSMD12, PSMD13, PSMD14, PSMD2, PSMD3, PSMD6, PSMD7, PSMD8, SEM1.
FZR1 is acted on by [expression control] HDAC2, SMARCA4.
FZR1 is functionally linked, without direction, to [same complex, shared input] ANAPC1, ANAPC10, ANAPC11, ANAPC15, ANAPC16, ANAPC2, ANAPC4, ANAPC5, ANAPC7, AURKA, AURKB, BTRC, CDC16, CDC20, CDC23, CDC26, CDC27, CUL1, FBXO5, PTTG1, RB1, SKP1, SKP2, UBE2C, UBE2D1, UBE2E1, UBE2S.
FZR1 is functionally linked, without direction, to [same complex] ANAPC13.
FZR1 is functionally linked, without direction, to [same reaction] CEBPB, NFKB1, RELA.
FZR1 is inhibited by (-) [inhibition] CDKN1A, CDKN1B.